Pathway figure: Mitochondria signaling pathways in allergic asthma
Paper: Mitochondria signaling pathways in allergic asthma. Ling Qian, et al. J Investig Med. 2022 Apr;70(4):863-882. PMC9016245, F3
Automatic matches of the figure's words to Homo sapiens gene names (unchecked): PRMT1, SMAD2, SMAD3

Caption: Airway remodeling and mitochondria. The accumulation of dysmorphic mitochondria is related with asthma and airway remodeling and will be done with increased ASM mass and fibroblast dysfunction. TGF-β induces PRMT1 expression in lung fibroblasts and can regulate post-translational arginine methylation which play important roles in signal transduction and events in the extracellular milieu. Arginine methylation displays a novel protein modification which is implicated in the intracellular signaling, DNA repair and processing, protein–protein interaction, and gene expression regulation. PRMT1 upregulates extracellular matrix deposition through ERK1/2-STAT1 signaling. The TGF-β-activated signal pathway augments PRMT1 expression and caused mitochondria dysfunction through the SMAD2/3, C/EBPb, PRMT1, PGC-1a signaling sequence. The TGF-β1 and C/EBPb are upstream of PGC-1a and PRMT1 expression. In the alveolar macrophages and epithelial cells, TGF-β1 overexpression induces mitochondria dysfunction that leads to remodeling of bronchi.
